NIBP/TRAPPC9 function within the NFKB activation pathway
Emerging role of NIK/IKK2-binding protein (NIBP)/Trafficking protein particle complex 9 (TRAPPC9) in nervous system diseases. Brittany Bodnar, et al. Transl Res. ;224:55-70. PMC7442628, F1

NFκB can be activated via three main pathways: the classical/canonical, alternative/non-canonical, and the atypical pathways. The classical pathway involves a three subunit IKK complex composed of IKK1, IKK2, and regulatory subunit IKKγ, IκB proteins, and the NFκB p65/p50 heterodimer. The alternative pathway involves NIK, a two-subunit IKK complex composed of two IKK1 subunits, p100, and the NFκB RelB/p52 heterodimer. NIBP binds directly to IKK2 and NIK and may bridge both classical and alternative activation pathways together. NIBP may be essential for NFκB activation and its dysregulation may be involved in the pathogenesis of various NFκB-associated disorders.Notes. IL1R, interleukin-1 receptor; TLR, toll-like receptor; TNFR, tumor necrosis factor receptor; BAFFR, B-cell activating factor receptor; NIK, NFκB-inducing kinase; IκB, Inhibitor of NFκB; IKK, IκB kinase; NFκB, nuclear factor kappa-light-chain-enhancer of activated B cells.

Text mining of the figure suggests these Homo sapiens genes: NFKB1, RELA, RELB, REL, NFKB2, TNFRSF1A, IL1R1, NFKBIA, CD40, ARHGEF7, ASCC1, H3P40, IKBKG, IKBKB, TRAPPC9, MAP3K14, MAP4K4, CHUK, TNFRSF13C, CUX1, OAS3, PMEL, SART3, TPX2, SND1, ASCC2, FKBP4, GTF2H4, PMPCB, PSIP1, H3P42
